Diagram illustrating the regulation of the p53 pathway by miRNAs in prostate cancer (WP3982)
Epigenetic frontiers: miRNAs, long non-coding RNAs and nanomaterials are pioneering to cancer therapy. Rajkumar Prabhakaran, et al. Epigenetics Chromatin. 2024;17(NA). PMC11484394, F2

Diagram illustrating the regulation of the p53 pathway by miRNAs in prostate cancer (WP3982). The figure depicts how elevated levels of specific miRNAs affect the p53 signaling pathway in prostate cancer cells. Key elements shown include the targeted genes within the p53 pathway, the interactions between miRNAs and these genes, and the overall impact on pathway activity. For a detailed view of the pathway, refer to (https://www.wikipathways.org/pathways/WP3982.html)

Candidate Homo sapiens genes, from OCR of the figure and alias matching: MIR4482, MIR548C, MIR1305, ATM, CHEK2, MIR27B, CASP8, BID, PMAIP1, TP53AIP1, BAX, BBC3, TP53, ZMAT3, SIAH1, PERP, MIR320A, MIR4491, SESN3, CYS1, CASP9, CASP3, APAF1, PTEN, MTOR, IGF1, MIR182, MIR19A, MDM2
